L-leucine biosynthesis in Shewanella woodyi (strain ATCC 51908 / MS32)

Class: Amino-acid biosynthesis

Sub-pathway: L-leucine from 3-methyl-2-oxobutanoate
Step 1 of 4: 2-isopropylmalate synthase, gene leuA (Swoo_4550), UniProt B1KKZ4, EC 2.3.3.13
  3-methyl-2-oxobutanoate + acetyl-CoA + H2O = (2S)-2-isopropylmalate + CoA + H(+) [RHEA:21524]
  Cofactors: Mn(2+)
  Location: Cytoplasm
  Evidence for the pathway: by sequence model
Step 2 of 4: 3-isopropylmalate dehydratase large subunit, gene leuC (Swoo_4548), UniProt B1KKZ2, EC 4.2.1.33
  (2R,3S)-3-isopropylmalate = (2S)-2-isopropylmalate [RHEA:32287]
  Cofactors: [4Fe-4S] cluster
  Evidence for the pathway: by sequence model
Step 2 of 4: 3-isopropylmalate dehydratase small subunit, gene leuD (Swoo_4547), UniProt B1KKZ1, EC 4.2.1.33
  (2R,3S)-3-isopropylmalate = (2S)-2-isopropylmalate [RHEA:32287]
  Evidence for the pathway: by sequence model
